(alpha-D-mannosyl)4-beta-D-mannosyldiacetylchitobiosyldiphosphodolichol (Homo sapiens): relations recorded in Recon X
The pairs below are inferred automatically from reactions and complexes. Any citations are for those, not for the pair itself.

(alpha-D-mannosyl)4-beta-D-mannosyldiacetylchitobiosyldiphosphodolichol is produced from (alpha-D-mannosyl)3-beta-D-mannosyldiacetylchitobiosyldiphosphodolichol; GDP-alpha-D-mannose(2-) [PMID 11278778].
(alpha-D-mannosyl)4-beta-D-mannosyldiacetylchitobiosyldiphosphodolichol is used to produce (alpha-D-mannosyl)5-beta-D-mannosyldiacetylchitobiosyldiphosphodolichol [PMID 11425794]; dolichyl phosphate(2-) [PMID 11425794, 12200473, 15840742].
(alpha-D-mannosyl)4-beta-D-mannosyldiacetylchitobiosyldiphosphodolichol reacts with dolichyl D-mannosyl phosphate [PMID 11425794].